A compound

[Reactions]
- Hydroperoxyicosatetraenoate <=> this compound (R10766, EC 5.4.4.7)

Name of this compound: Hydroxyepoxyicosatrienoate
KEGG compound C20837
